Reaction: D-alanine (MNXM1105731) + G13192 (MNXM1566043) + ATP (MNXM3) = diphosphate (MNXM11) + G13193 (MNXM1566044) + AMP (MNXM728294)
Not balanced or not checked.

The same reaction in each source database:
- KEGG: ATP + D-Alanine + G13192 <=> AMP + Diphosphate + G13193

Names: D-alanine--poly(phosphoribitol) ligase
EC numbers: 6.1.1.13 (D-alanine--poly(phosphoribitol) ligase)
Source identifiers: KEGG R12904
MetaNetX MNXR199070
